# sn-glycerol-3-phosphate 2-alpha-galactosyltransferase
EC 2.4.1.137
Class: Transferases > Glycosyltransferases > Hexosyltransferases
Systematic name: UDP-alpha-D-galactose:sn-glycerol-3-phosphate 2-alpha-D-galactosyltransferase
Also called: floridoside-phosphate synthase; UDP-galactose:sn-glycerol-3-phosphate-2-D-galactosyl transferase; FPS; UDP-galactose,sn-3-glycerol phosphate:1->2' galactosyltransferase; floridoside phosphate synthetase; floridoside phosphate synthase; UDP-galactose:sn-glycerol-3-phosphate 2-alpha-D-galactosyltransferase

[Reaction]
UDP-alpha-D-galactose + sn-glycerol 3-phosphate = UDP + 2-(alpha-D-galactosyl)-sn-glycerol 3-phosphate

[Reactions in KEGG]
UDP-alpha-D-galactose + sn-Glycerol 3-phosphate <=> UDP + 2-(alpha-D-Galactosyl)-sn-glycerol 3-phosphate (R00853)

[Substrates]
UDP-alpha-D-galactose; sn-glycerol 3-phosphate

[Products]
UDP; 2-(alpha-D-galactosyl)-sn-glycerol 3-phosphate

[Comment]
The product is hydrolysed by a phosphatase to floridoside (cf. EC 2.4.1.96 sn-glycerol-3-phosphate 1-galactosyltransferase).

[History]
EC 2.4.1.137 created 1984

[References]
Gray NC and Strickland KP. The purification and characterization of a phospholipase A2 activity from the 106,000 X g pellet (microsomal fraction) of bovine brain acting on phosphatidylinositol. Can J Biochem 60:108-17 (1982) PMID:7083039
